CDC10 (SGD:S000000595)
Organism: Saccharomyces cerevisiae S288C
Type: Gene Ontology causal activity model

Annotated activities:
- CDC10 has 1-phosphatidylinositol binding [direct assay: PMID 12665577]
- CDC10 has GTPase activity [direct assay: PMID 14993234]
- CDC10 has molecular adaptor activity [direct assay: PMID 15901837]
- CDC10 acts in sporulation [direct assay: PMID 18701287]
- CDC10 acts in mitotic cytokinesis [mutant phenotype: PMID 4950437]
- CDC10 acts in septin ring assembly [mutant phenotype: PMID 14993234]
- CDC10 acts in exit from mitosis [mutant phenotype: PMID 12699621]
- CDC10 has phosphatidylinositol-4-phosphate binding [direct assay: PMID 12665577]
- CDC10 has phosphatidylinositol-5-phosphate binding [direct assay: PMID 12665577]
- CDC10 has structural constituent of cytoskeleton [direct assay: PMID 18550837]
Other statements:
- CDC10 (located in ascospore-type prospore) [direct assay: PMID 18701287]
- CDC10 (located in cellular bud neck septin ring) [direct assay: PMID 9884239]
- CDC10 (located in cellular bud neck) [high throughput direct assay: PMID 26928762]
- CDC10 (located in mating projection base) [direct assay: PMID 18552279]
- CDC10 (located in mating projection tip) [high throughput direct assay: PMID 19053807]
- CDC10 (located in meiotic spindle) [direct assay: PMID 18826657]
- CDC10 (located in prospore membrane) [direct assay: PMID 18826657]
- CDC10 (located in septin filament array) [direct assay: PMID 15282341]
- CDC10 (located in spindle microtubule) [direct assay: PMID 18826657]
- CDC10 (part of septin complex) [direct assay: PMID 18550837]